Glycogen
Oryctolagus cuniculus, Comparative Toxicogenomics Database, MeSH D006003

Interactions in context:
- Glycogen promotes the reaction [PYGM protein modified form results in increased reduction of arsenic acid] (PMID 17693425)
